T-box(Asn) regulon
Anoxybacillus flavithermus WK1, RegPrecise 3

Biological process: Amino acid metabolism
Effector: Asn-tRNA
Regulator family: RF00230
Regulog: T-box(Asn) - Bacillales
Regulator type: RNA regulatory element
Size: 2 genes in 1 operons
Method: comparative genomics reconstruction; positions are relative to the first gene's start codon

Regulated operons:
Operon hisS-aspS
  Element: TCTCGCCGATGATGG... at -281 (score 121.3)
  hisS (Aflv_0730): Histidyl-tRNA synthetase (EC 6.1.1.21)
  aspS (Aflv_0731): Aspartyl-tRNA synthetase (EC 6.1.1.12)
